Drug group: Cardiotonic
KEGG drug group DG01703

Class:
* Cardiovascular agent

Members:
* Cardiac glycoside
* DG01697  Digitalis cardiac glycoside
* D06881  Acetyldigitoxin (INN)
* D07555  Acetyldigoxin
* D03819  Digitalis (USP)
* D00297  Digitoxin (JAN/USP/INN)
* D00298  Digoxin (JP19/USP)  <JP/US>
* D01972  Lanatoside C (JAN/INN)
* D01240  Deslanoside (JP19/USP/INN)  <JP>
* DG00191  Metildigoxin
* D09847  Metildigoxin (INN); Medigoxin (BAN)
* D02587  Metildigoxin (JP19)  <JP>
* D07147  Gitoformate (INN)
* D02763  Actodigin (USAN/INN)
* D07556  beta-Acetyldigoxin
* DG01741  Scilla glycoside
* D01379  Proscillaridin (JAN/USAN/INN)
* DG01743  Strophantus glycoside
* D00112  G-Strophanthin (JAN)
* C08859  Cymarin
* Phenethylamine cardiotonic
* DG00210  Etilefrine
* D07931  Etilefrine (INN)
* D01573  Etilefrine hydrochloride (JP19)  <JP>
* DG00214  Norfenefrine
* D08286  Norfenefrine (INN)
* D01405  Norfenefrine hydrochloride (JAN)
* DG00215  Phenylephrine
* D08365  Phenylephrine (INN)
* D00511  Phenylephrine hydrochloride (JP19/USP)  <JP/US>
* D08366  Phenylephrine tartrate
* D08966  Phenylephrine bitartrate (USP)
* DG00217  Oxedrine
* D07148  Oxedrine (BAN)
* D08308  Oxedrine tartrate
* D08309  Oxedrine hydrochloride
* DG00218  Metaraminol
* D08192  Metaraminol (INN)
* D01019  Metaraminol bitartrate (JAN/USP)
* DG00219  Methoxamine
* D08201  Methoxamine (BAN)
* D01020  Methoxamine hydrochloride (JAN)
* DG00220  Mephentermine
* D08180  Mephentermine (INN)
* D01018  Mephentermine sulfate
* DG00221  Prenalterol
* C07533  Prenalterol
* D05606  Prenalterol hydrochloride (USAN)
* D07150  Gepefrine (INN)
* DG00224  Midodrine
* D08220  Midodrine (INN)
* D01307  Midodrine hydrochloride (JP19/USP)  <JP/US>
* DG00225  Octopamine
* C04227  Octopamine
* D00178  Octopamine hydrochloride (JAN)
* D07151  Cafedrine (BAN)
* DG00227  Ephedrine
* D00124  Ephedrine (USP)
* D01386  Ephedrine hydrochloride (JP19/USP)  <JP>
* D04018  Ephedrine sulfate (USP)  <US>
* D02901  Amidephrine mesylate (USAN); Amidefrine mesilate (INN)
* D03485  Ciclafrine hydrochloride (USAN)
* D08315  Oxilofrine hydrochloride
* Catecholamine cardiotonic
* DG00211  Isoprenaline
* D08090  Isoprenaline (INN)
* D01390  Isoproterenol hydrochloride (USP); dl-Isoprenaline hydrochloride (JAN)  <JP/US>
* D02066  Isoproterenol sulfate (USP); Isoprenaline sulfate (JAN)
* D02150  l-Isoprenaline hydrochloride (JP19)  <JP>
* DG00212  Norepinephrine
* D00076  Noradrenaline (JP19); Norepinephrine (INN)  <JP>
* D05206  Norepinephrine bitartrate (USP)  <US>
* D08284  Norepinephrine hydrochoride
* D09794  Norepinephrine hydrochloride (JAN)
* DG00213  Dopamine
* D07870  Dopamine (INN)
* D00633  Dopamine hydrochloride (JP19/USP)  <JP/US>
* DG00216  Dobutamine
* D03879  Dobutamine (USAN/INN)
* D00632  Dobutamine hydrochloride (JP19/USP)  <JP/US>
* D03880  Dobutamine lactobionate (USAN)
* D03881  Dobutamine tartrate (USAN)
* D07149  Dimetofrine (INN)
* DG00222  Dopexamine
* D03891  Dopexamine (USAN/INN)
* D03892  Dopexamine hydrochloride (USAN)
* DG00223  Ibopamine
* D04488  Ibopamine (USAN/INN)
* D08057  Ibopamine hydrochloride
* DG00225  Octopamine
* C04227  Octopamine
* D00178  Octopamine hydrochloride (JAN)
* D02976  Arbutamine hydrochloride (USAN)
* D07155  Theodrenaline (INN)
* DG00013  Epinephrine
* D00095  Epinephrine (USP/INN); Adrenaline (JP19)  <JP/US>
* D00996  Epinephrine hydrochloride (JAN)
* D02149  Epinephrine bitartrate (USP); Adrenaline bitartrate (JAN)  <US>
* D01903  Docarpamine (JAN/INN)  <JP>
* D02614  Denopamine (JAN/INN)  <JP>
* D03195  Butopamine (USAN/INN)
* D04708  Levdobutamine lactobionate (USAN)
* Xanthine-type cardiotonics
* D07151  Cafedrine (BAN)
* D07155  Theodrenaline (INN)
* D07933  Etofylline (INN)
* Amrinone type cardiotonic
* DG00228  Amrinone
* D00231  Inamrinone (USP); Amrinone (JAN/INN)
* D02084  Inamrinone ethylenelactate
* DG00229  Milrinone
* D00417  Milrinone (JAN/USP/INN)  <JP>
* D02085  Milrinone lactate  <US>
* DG01396  Olprinone
* D08294  Olprinone (INN)
* D02042  Olprinone hydrochloride hydrate (JAN)  <JP>
* D01198  Toborinone (JAN/USAN/INN)
* D01690  Vesnarinone (JAN/USAN/INN)
* D03072  Bemarinone hydrochloride (USAN)
* D04884  Medorinone (USAN/INN)
* D05403  Pelrinone hydrochloride (USAN)
* Pimobendan type cardiotonic
* D04720  Levosimendan (USAN/INN)
* D01133  Pimobendan (JAN/USAN/INN)  <JP>
* D03075  Bemoradan (USAN/INN)
* D04508  Imazodan hydrochloride (USAN)
* D04529  Indolidan (USAN/INN)
* D05612  Prinoxodan (USAN/INN)
* D01304  Amezinium metilsulfate (JAN)  <JP>
* D04004  Enoximone (USAN/INN)
* Bucladesine
* D07546  Bucladesine (INN)
* D01238  Bucladesine sodium (JAN)  <JP>
* Xamoterol
* D06328  Xamoterol (USAN)
* D06329  Xamoterol fumarate (USAN)
* D01697  Colforsin daropate hydrochloride (JAN)
